Mutation-inactivated PRKCG to mGluR1-TRPC3 signaling pathway
KEGG network element N00955, Homo sapiens
Type: Variant

Definition:
Glutamate -> GRM1 -> GNAQ -> PLCB -> IP3 -> ITPR -> Ca2+ -> PRKCG* // TRPC3

Steps:
1) Glutamate (L-Glutamate) activates GRM1.
2) GRM1 activates GNAQ.
3) GNAQ activates PLCB (PLCB1, PLCB2, PLCB3, PLCB4).
4) PLCB leads to IP3 (D-myo-Inositol 1, 4, 5-trisphosphate).
5) IP3 activates ITPR (ITPR1, ITPR2, ITPR3).
6) ITPR leads to Ca2+ (Calcium cation).
7) Ca2+ activates PRKCG*.
8) PRKCG* has lost its interaction with TRPC3.

Variants:
- 5582v1 (PRKCG*)  PRKCG inactivating mutation

Metabolites:
- L-Glutamate (C00025)
- D-myo-Inositol 1,4,5-trisphosphate (C01245)
- Calcium cation (C00076)

Genes:
- GRM1; glutamate metabotropic receptor 1 (GeneID 2911)
- GNAQ; G protein subunit alpha q (GeneID 2776)
- PLCB1; phospholipase C beta 1 (GeneID 23236)
- PLCB2; phospholipase C beta 2 (GeneID 5330)
- PLCB3; phospholipase C beta 3 (GeneID 5331)
- PLCB4; phospholipase C beta 4 (GeneID 5332)
- ITPR1; inositol 1,4,5-trisphosphate receptor type 1 (GeneID 3708)
- ITPR2; inositol 1,4,5-trisphosphate receptor type 2 (GeneID 3709)
- ITPR3; inositol 1,4,5-trisphosphate receptor type 3 (GeneID 3710)
- PRKCG; protein kinase C gamma (GeneID 5582)
- TRPC3; transient receptor potential cation channel subfamily C member 3 (GeneID 7222)

Network maps:
- Spinocerebellar ataxia (nt06462)
- Pathways of neurodegeneration (nt06466)

Pathways:
- Spinocerebellar ataxia (hsa05017)

Diseases:
- Spinocerebellar ataxia (SCA) (H00063)

References:
- Hisatsune C et al. Ca(2+) signaling and spinocerebellar ataxia. Biochim Biophys Acta Mol Cell Res 1865:1733-1744 (2018) doi:10.1016/j.bbamcr.2018.05.009
- Adachi N et al. Enzymological analysis of mutant protein kinase Cgamma causing spinocerebellar ataxia type 14 and dysfunction in Ca2+ homeostasis. J Biol Chem 283:19854-63 (2008) doi:10.1074/jbc.M801492200
- Kasumu A and Bezprozvanny I. Deranged calcium signaling in Purkinje cells and pathogenesis in spinocerebellar ataxia 2 (SCA2) and other ataxias. Cerebellum 11:630-9 (2012) doi:10.1007/s12311-010-0182-9
